RHEA:22896: n malonyl-CoA + acetyl-CoA + 2n NADPH + 2n H(+) = a long-chain fatty acyl-CoA + n CO2 + 2n NADP(+) + n CoA + H2O

Participants:
- n x malonyl-CoA [malonyl-CoA(5−)]: CHEBI:57384; formula C24H33N7O19P3S, charge -5; SMILES CC(C)(COP(=O)([O-])OP(=O)([O-])OC[C@H]1O[C@@H](n2cnc3c(N)ncnc32)[C@H](O)[C@@H]1OP(=O)([O-])[O-])[C@@H](O)C(=O)NCCC(=O)NCCSC(=O)CC(=O)[O-]
- acetyl-CoA [acetyl-CoA(4−)]: CHEBI:57288; formula C23H34N7O17P3S, charge -4; SMILES CC(=O)SCCNC(=O)CCNC(=O)[C@H](O)C(C)(C)COP(=O)([O-])OP(=O)([O-])OC[C@H]1O[C@@H](n2cnc3c(N)ncnc32)[C@H](O)[C@@H]1OP(=O)([O-])[O-]
- 2n x NADPH [NADPH(4−)]: CHEBI:57783; formula C21H26N7O17P3, charge -4; SMILES NC(=O)C1=CN([C@@H]2O[C@H](COP(=O)([O-])OP(=O)([O-])OC[C@H]3O[C@@H](n4cnc5c(N)ncnc54)[C@H](OP(=O)([O-])[O-])[C@@H]3O)[C@@H](O)[C@H]2O)C=CC1
- 2n x H(+) [hydron]: CHEBI:15378; formula H, charge 1; SMILES [H+]
- a long-chain fatty acyl-CoA [long-chain fatty acyl-CoA(4−)]: CHEBI:83139; formula C22H31N7O17P3SR, charge -4; SMILES *C(=O)SCCNC(=O)CCNC(=O)[C@H](O)C(C)(C)COP(=O)([O-])OP(=O)([O-])OC[C@H]1O[C@@H](n2cnc3c(N)ncnc32)[C@H](O)[C@@H]1OP(=O)([O-])[O-]
- H2O [water]: CHEBI:15377; formula H2O, charge 0; SMILES O
- n x CO2 [carbon dioxide]: CHEBI:16526; formula CO2, charge 0; SMILES O=C=O
- n x CoA [coenzyme A(4−)]: CHEBI:57287; formula C21H32N7O16P3S, charge -4; SMILES CC(C)(COP(=O)([O-])OP(=O)([O-])OC[C@H]1O[C@@H](n2cnc3c(N)ncnc32)[C@H](O)[C@@H]1OP(=O)([O-])[O-])[C@@H](O)C(=O)NCCC(=O)NCCS
- 2n x NADP(+) [NADP(3−)]: CHEBI:58349; formula C21H25N7O17P3, charge -3; SMILES NC(=O)c1ccc[n+]([C@@H]2O[C@H](COP(=O)([O-])OP(=O)([O-])OC[C@H]3O[C@@H](n4cnc5c(N)ncnc54)[C@H](OP(=O)([O-])[O-])[C@@H]3O)[C@@H](O)[C@H]2O)c1
Reaction SMILES (left to right): CC(C)(COP(=O)([O-])OP(=O)([O-])OC[C@H]1O[C@@H](N2C=NC3=C2N=CN=C3N)[C@H](O)[C@@H]1OP(=O)([O-])[O-])[C@@H](O)C(=O)NCCC(=O)NCCSC(=O)CC(=O)[O-].CC(C)(COP(=O)([O-])OP(=O)([O-])OC[C@H]1O[C@@H](N2C=NC3=C2N=CN=C3N)[C@H](O)[C@@H]1OP(=O)([O-])[O-])[C@@H](O)C(=O)NCCC(=O)NCCSC(=O)CC(=O)[O-].CC(C)(COP(=O)([O-])OP(=O)([O-])OC[C@H]1O[C@@H](N2C=NC3=C2N=CN=C3N)[C@H](O)[C@@H]1OP(=O)([O-])[O-])[C@@H](O)C(=O)NCCC(=O)NCCSC(=O)CC(=O)[O-].CC(C)(COP(=O)([O-])OP(=O)([O-])OC[C@H]1O[C@@H](N2C=NC3=C2N=CN=C3N)[C@H](O)[C@@H]1OP(=O)([O-])[O-])[C@@H](O)C(=O)NCCC(=O)NCCSC(=O)CC(=O)[O-].CC(C)(COP(=O)([O-])OP(=O)([O-])OC[C@H]1O[C@@H](N2C=NC3=C2N=CN=C3N)[C@H](O)[C@@H]1OP(=O)([O-])[O-])[C@@H](O)C(=O)NCCC(=O)NCCSC(=O)CC(=O)[O-].CC(=O)SCCNC(=O)CCNC(=O)[C@H](O)C(C)(C)COP(=O)([O-])OP(=O)([O-])OC[C@H]1O[C@@H](N2C=NC3=C2N=CN=C3N)[C@H](O)[C@@H]1OP(=O)([O-])[O-].NC(=O)C1=CN([C@@H]2O[C@H](COP(=O)([O-])OP(=O)([O-])OC[C@H]3O[C@@H](N4C=NC5=C4N=CN=C5N)[C@H](OP(=O)([O-])[O-])[C@@H]3O)[C@@H](O)[C@H]2O)C=CC1.NC(=O)C1=CN([C@@H]2O[C@H](COP(=O)([O-])OP(=O)([O-])OC[C@H]3O[C@@H](N4C=NC5=C4N=CN=C5N)[C@H](OP(=O)([O-])[O-])[C@@H]3O)[C@@H](O)[C@H]2O)C=CC1.[H+].[H+]>>*C(=O)SCCNC(=O)CCNC(=O)[C@H](O)C(C)(C)COP(=O)([O-])OP(=O)([O-])OC[C@H]1O[C@@H](N2C=NC3=C2N=CN=C3N)[C@H](O)[C@@H]1OP(=O)([O-])[O-].O=C=O.NC(=O)C1=CC=C[N+]([C@@H]2O[C@H](COP(=O)([O-])OP(=O)([O-])OC[C@H]3O[C@@H](N4C=NC5=C4N=CN=C5N)[C@H](OP(=O)([O-])[O-])[C@@H]3O)[C@@H](O)[C@H]2O)=C1.NC(=O)C1=CC=C[N+]([C@@H]2O[C@H](COP(=O)([O-])OP(=O)([O-])OC[C@H]3O[C@@H](N4C=NC5=C4N=CN=C5N)[C@H](OP(=O)([O-])[O-])[C@@H]3O)[C@@H](O)[C@H]2O)=C1.CC(C)(COP(=O)([O-])OP(=O)([O-])OC[C@H]1O[C@@H](N2C=NC3=C2N=CN=C3N)[C@H](O)[C@@H]1OP(=O)([O-])[O-])[C@@H](O)C(=O)NCCC(=O)NCCS.[H]O[H]
Status: preliminary, not balanced.
Gene Ontology function: GO:0004321 fatty-acyl-CoA synthase activity
Cross-references: MetaCyc FATTY-ACYL-COA-SYNTHASE-RXN; KEGG R05190

Literature: PMID:6137188, PMID:16950653, PMID:17448991, PMID:7001460, PMID:350874, PMID:4590449
